RHEA:69955: Ca(2+)(in) + 3 Na(+)(out) = Ca(2+)(out) + 3 Na(+)(in)

Left side:
- Ca(2+) [calcium(2+)] (inside): CHEBI:29108; formula Ca, charge 2; SMILES [Ca+2]
- 3 x Na(+) [sodium(1+)] (outside): CHEBI:29101; formula Na, charge 1; SMILES [Na+]
Right side:
- Ca(2+) [calcium(2+)] (outside): CHEBI:29108; formula Ca, charge 2; SMILES [Ca+2]
- 3 x Na(+) [sodium(1+)] (inside): CHEBI:29101; formula Na, charge 1; SMILES [Na+]
Reaction SMILES (left to right): [Ca+2].[Na+].[Na+].[Na+]>>[Ca+2].[Na+].[Na+].[Na+]
Status: approved, transport across a membrane, chemically balanced.
Cross-references: Reactome R-HSA-425661.5; Reactome R-HSA-8949688.2

Enzymes curated in Swiss-Prot (18 proteins, 9 organisms):
- Canis lupus familiaris (Dog) (Canis familiaris): SLC8A1, Sodium/calcium exchanger 1 (P23685; experimental; PMID:1700476, PMID:1785844, PMID:9486131)
- Drosophila melanogaster (Fruit fly): Calx, Sodium/calcium exchanger Calx (Q9VDG5; experimental; PMID:8817385, PMID:9252464, PMID:9294196)
- Homo sapiens (Human): SLC8A1, Sodium/calcium exchanger 1 (P32418; experimental; PMID:11241183, PMID:1374913); SLC8A3, Sodium/calcium exchanger 3 (P57103; by similarity); SLC8B1, Mitochondrial sodium/calcium exchanger protein (Q6J4K2; experimental; PMID:15060069, PMID:28130126, PMID:23056385, PMID:24898248); SLC8A2, Sodium/calcium exchanger 2 (Q9UPR5; by similarity)
- Rattus norvegicus (Rat): Slc8a2, Sodium/calcium exchanger 2 (P48768; experimental; PMID:9486131); Slc8a3, Sodium/calcium exchanger 3 (P70549; curator inference; PMID:8798769, PMID:9486131); Slc8a1, Sodium/calcium exchanger 1 (Q01728; experimental; PMID:8422940, PMID:8454039); Slc8b1, Mitochondrial sodium/calcium exchanger protein (Q6AXS0; by similarity)
- Bos taurus (Bovine): SLC8A1, Sodium/calcium exchanger 1 (P48765; by similarity)
- Cavia porcellus (Guinea pig): SLC8A1, Sodium/calcium exchanger 1 (P48766; by similarity)
- Felis catus (Cat) (Felis silvestris catus): SLC8A1, Sodium/calcium exchanger 1 (P48767; by similarity)
- Gallus gallus (Chicken): SLC8B1, Mitochondrial sodium/calcium exchanger protein (F1NXU8; by similarity)
- Mus musculus (Mouse): Slc8a1, Sodium/calcium exchanger 1 (P70414; curator inference; PMID:8659820); Slc8a2, Sodium/calcium exchanger 2 (Q8K596; by similarity); Slc8b1, Mitochondrial sodium/calcium exchanger protein (Q925Q3; curator inference; PMID:20018762, PMID:28445457); Slc8a3, Sodium/calcium exchanger 3 (S4R2P9; curator inference; PMID:14722618, PMID:21593315)

Literature: PMID:8166244, PMID:28219928, PMID:2684444
